Regulon: FadR regulon
Organism: Shewanella woodyi ATCC 51908
Source: RegPrecise 3
Regulator type: Transcription factor
Regulation mode: repressor (activator)
Size: 7 genes in 6 operons
Method: comparative genomics reconstruction; positions are relative to the first gene's start codon
Biological process: Fatty acid degradation
Effector: Palmitoyl-CoA; Oleoyl-CoA
Regulator family: GntR/Others
Regulator locus tag: Swoo_2689
Regulog: FadR - Shewanellaceae

Regulated operons:
- SO4716. Site: TACTGGACAGACCAGTT at -111 (score 4.8). Genes: SO4716 (Swoo_0090): Acetyltransferase, GNAT family.
- fadI-fadJ. Site: TAATGGTCAGACCTGTT at -116 (score 5.2). Genes: fadI (Swoo_3027): FadI component of anaerobic fatty acid oxidation complex; fadJ (Swoo_3026): FadJ component of anaerobic fatty acid oxidation complex.
- SO0572. Site: ttCTGGaCTGACCAGTg at 45 (score 4.3). Genes: SO0572 (Swoo_4327): Enoyl-CoA hydratase (EC 4.2.1.17).
- fadL. Site: ATCTGGTCGGAGTTGTT at -127 (score 4.6). Genes: fadL (Swoo_3037): Long-chain fatty acid transport protein.
- fadR. Site: CTCTGGTATGATCAGTG at -55 (score 3.4). Genes: fadR (Swoo_2689): Transcriptional regulator for fatty acid degradation FadR, GntR family.
- fadE. Site: CACAGGTCTGACCACAA at -95 (score 4.2). Genes: fadE (Swoo_2604): Acyl-CoA dehydrogenase, short-chain specific (EC 1.3.99.2).
